MNXR167564: reaction in the MetaNetX namespace

Reaction: a 1-acyl-sn-glycero-3-phosphoethanolamine + H2O = ethanolamine + a 1-acyl-sn-glycero-3-phosphate
Not balanced or not checked.
Compounds:
- a 1-acyl-sn-glycero-3-phosphoethanolamine (MNXM1107784; chebi:64381), C6H13NO7P*, charge 0, SMILES [*]C(=O)OC[C@@H](O)COP(=O)([O-])OCC[NH3+]
- H2O (WATER; mnx:WATER), H2O, charge 0, SMILES [H]O[H]
- ethanolamine (MNXM218; chebi:57603), C2H8NO, charge 1, SMILES [NH3+]CCO
- a 1-acyl-sn-glycero-3-phosphate (MNXM728506; chebi:57970), C4H6O7P*, charge -2, SMILES [*]C(=O)OC[C@@H](O)COP(=O)([O-])[O-]

The same reaction in each source database:
- Rhea 39003: a 1-acyl-sn-glycero-3-phosphoethanolamine + H2O = a 1-acyl-sn-glycero-3-phosphate + ethanolamine + H(+)
